MNXR198333: reaction in the MetaNetX namespace

Reaction: (S)-S-adenosyl-L-methionine (MNXM1363766) = (R)-S-adenosyl-L-methionine (MNXM13751)
Mass and charge balanced.
Compounds:
- (S)-S-adenosyl-L-methionine (MNXM1363766; chebi:142094), C15H23N6O5S, charge 1, SMILES C[S@@+](CC[C@H]([NH3+])C(=O)[O-])C[C@H]1O[C@@H](N2C=NC3=C2N=CN=C3N)[C@H](O)[C@@H]1O
- (R)-S-adenosyl-L-methionine (MNXM13751; chebi:142093), C15H23N6O5S, charge 1, SMILES C[S@+](CC[C@H]([NH3+])C(=O)[O-])C[C@H]1O[C@@H](N2C=NC3=C2N=CN=C3N)[C@H](O)[C@@H]1O

The same reaction in each source database:
- Rhea 28274: (S)-S-adenosyl-L-methionine = (R)-S-adenosyl-L-methionine
